Pathway figure: Fate of Dietary Tryptophan in Young Japanese Women
Paper: Fate of Dietary Tryptophan in Young Japanese Women. Chiaki Hiratsuka, et al. Int J Tryptophan Res. 2012;5:33-47. PMC3494401, F1

Caption: Major metabolic pathway of tryptophan.Abbreviations: 5-HIAA, 5-hydroxy-3-indole acetic acid; ACMS, 2-amino-3-caroxymuconate-6-semialdehyde; NMN, nicotinamide mononucleotide; MNA, N1-methylnicotinamide; 2-Py, N1-methyl-2-pyridone-5-carboxamide; 4-Py, N1-methyl-4-puridone-3-carboxamide.
